Compound: 1-Peroxyferolide
KEGG compound C09526

Properties
* Formula: C17H22O7
* Exact mass: 338.1366
* Mol weight: 338.35

Classification
* Phytochemical compounds > Terpenoids > Sesquiterpenoids (C15) > Germacrenes

Cross-references
* CAS: 61228-73-7
* PubChem: 11717
* KNApSAcK: C00003347
* NIKKAJI: J18.452G
